Pathway figure: The Involvement of Mig1 from Xanthophyllomyces dendrorhous in Catabolic Repression: An Active Mechanism Contributing to the Regulation of Carotenoid Production
Paper: The Involvement of Mig1 from Xanthophyllomyces dendrorhous in Catabolic Repression: An Active Mechanism Contributing to the Regulation of Carotenoid Production. Jennifer Alcaíno, et al. PLoS One. 2016;11(9):e0162838. PMC5021340, F1
Candidate Homo sapiens genes, from OCR of the figure and alias matching: FES, SLC6A8

Caption: The seven structural genes controlling each step of carotenoid synthesis from IPP in X. dendrorhous are shown. The encoded enzymes are in parenthesis, and intermediary carotenoids are listed to the left of the pathway. The chemical structures of the precursors and of the majors’ carotenoids produced are represented. Abbreviations: IPP: isopentenyl pyrophosphate, DMAPP: dimethylallyl pyrophosphate, FPP: farnesyl pyrophosphate, GGPP: geranylgeranyl pyrophosphate.
